Epb41 (MGI:MGI:95401)
GO-CAM causal activity model. Organism: Mus musculus.

Annotated activities:
- Epb41 has actin binding [sequence similarity: PMID 11274145]
- Epb41 acts causally upstream of or within positive regulation of protein binding [genetic interaction: PMID 20585040]
- Epb41 acts causally upstream of or within regulation of cell shape [sequence similarity: PMID 11274145]
- Epb41 acts causally upstream of or within actin cytoskeleton organization [sequence similarity: PMID 11274145]
- Epb41 has protein binding; input Trpc4 [physical interaction: PMID 18987665]
- Epb41 has spectrin binding [sequence orthology: PMID 23704327]
Other statements:
- Epb41 (located in actin cytoskeleton) [sequence similarity: PMID 11274145]
- Epb41 (located in cortical cytoskeleton (part of erythrocyte)) [direct assay: PMID 18723693]
- Epb41 (located in membrane (part of erythrocyte)) [direct assay: PMID 18723693]